BOI2 (SGD:S000000916)
Organism: Saccharomyces cerevisiae S288C
Type: Gene Ontology causal activity model

Annotated activities:
- BOI2 acts in septum digestion after cytokinesis [genetic interaction: PMID 16615892]
- BOI2 acts in actin filament organization [genetic interaction: PMID 31964708]
- BOI2 acts in budding cell apical bud growth [genetic interaction: PMID 17417630]
- BOI2 has phospholipid binding [sequence similarity: PMID 12097146]
Other statements:
- BOI2 (located in cellular bud neck) [direct assay: PMID 12097146]
- BOI2 (located in cellular bud) [direct assay: PMID 12097146]
- BOI2 (located in site of polarized growth) [direct assay: PMID 12097146]